CDC50, aminophospholipid translocase regulatory protein CDC50 (Saccharomyces cerevisiae S288c)

Lipid-related gene in the LIPID MAPS Proteome Database (LMP006868). Gene ID 850456. UniProt P25656.

Synonyms: -
Function: Required for polarized cell growth.
Similarity: Belongs to the CDC50/LEM3 family
Similarity: Belongs to the CDC50/LEM3 family. {ECO:0000305}.
Subcellular Location: Late endosome membrane {ECO:0000269 PubMed:12589066}; Multi-pass membrane protein {ECO:0000269 PubMed:12589066}.
Subcellular Location: Late endosome membrane ; Multi-pass membrane protein .
Subunit: Interacts with DRS2. Might function as an essential subunit for this protein
Subunit: Interacts with DRS2. Might function as an essential subunit for this protein. {ECO:0000269 PubMed:15090616}.
GO process: actin cortical patch localization (IGI); endocytosis (IGI); intracellular protein transport (IMP); phospholipid translocation (IGI)
GO component: integral component of membrane (IEA); late endosome membrane (IDA); trans-Golgi network (IDA)
Domains: CDC50/LEM3 family